# 2,5-dimethylcelecoxib
Type: chemical
Organism: Homo sapiens
Identifier: CHEBI:232608

Targets:
2,5-dimethylcelecoxib (chemical) down-regulates the activity of NFKB1 by chemical inhibition. PMID 21983014
2,5-dimethylcelecoxib (chemical) down-regulates the activity of PTGES by post transcriptional regulation. PMID 21983014